Am 580
Ovis aries, Comparative Toxicogenomics Database, MeSH C068073

Am 580 results in increased expression of mRNA:
- DMC1, SPO11, STRA8, SYCP1 (PMID 35667523)

Am 580 affects the expression of mRNA:
- REC8 (PMID 35667523)

Interactions in context:
- bisphenol A inhibits the reaction [Am 580 results in increased expression of DMC1 mRNA] (PMID 35667523)
- bisphenol A affects the reaction [Am 580 affects the expression of REC8 mRNA] (PMID 35667523)
- bisphenol A inhibits the reaction [Am 580 results in increased expression of SPO11 mRNA] (PMID 35667523)
- bisphenol A inhibits the reaction [Am 580 results in increased expression of STRA8 mRNA] (PMID 35667523)
- bisphenol A inhibits the reaction [Am 580 results in increased expression of SYCP1 mRNA] (PMID 35667523)

Effects on cell and tissue processes:
- Am 580 results in increased meiotic cell cycle, in Fetus, Ovary, Oogonia (PMID 35667523)
